UV328
Homo sapiens, Comparative Toxicogenomics Database, MeSH C000708458

UV328 binds to protein:
- ALB (PMID 26454115)

UV328 metabolite results in decreased activity of protein:
- AR (PMID 27743791)

UV328 results in decreased activity of protein:
- ESR2 (PMID 34388645)

Interactions in context:
- [[CYP3A4 protein results in increased metabolism of UV328] which results in increased abundance of UV328 metabolite] which results in decreased activity of AR protein (PMID 27743791)
- CYP3A4 protein results in increased metabolism of UV328 (PMID 27743791)
- [CYP3A4 protein results in increased metabolism of UV328] which results in increased abundance of UV328 metabolite (PMID 27743791)
